Alpha-Amanitin
Rattus norvegicus, Comparative Toxicogenomics Database, MeSH D053959

Alpha-Amanitin results in increased expression of protein:
- Atg5, Atg7, Becn1, Gpt, Ulk1 (PMID 37329965)

Alpha-Amanitin results in decreased degradation of mRNA:
- Nefh, Nefl, Nefm (PMID 1280263)

Interactions in context:
- Alpha-Amanitin inhibits the reaction [LHB protein results in increased expression of NR4A1 mRNA] (PMID 11416027)
- Alpha-Amanitin results in increased expression of and results in increased lipidation of MAP1LC3B protein (PMID 37329965)
- Alpha-Amanitin results in decreased expression of and results in decreased phosphorylation of MTOR protein (PMID 37329965)

Effects on cell and tissue processes:
- Alpha-Amanitin results in increased leukocyte migration involved in inflammatory response, in Liver (PMID 37329965)
